N,N,N',N'-tetrakis(2-pyridylmethyl)ethylenediamine
Sus scrofa, Comparative Toxicogenomics Database, MeSH C044387

N,N,N',N'-tetrakis(2-pyridylmethyl)ethylenediamine results in increased expression of protein:
- IL6 (PMID 14519784)
- PTGS2 (PMID 18845708)

N,N,N',N'-tetrakis(2-pyridylmethyl)ethylenediamine results in increased expression of mRNA:
- PTGS2, SELE (PMID 18845708)

N,N,N',N'-tetrakis(2-pyridylmethyl)ethylenediamine results in decreased expression of mRNA:
- PPARA (PMID 18845708)

N,N,N',N'-tetrakis(2-pyridylmethyl)ethylenediamine results in increased activity of protein:
- TNF (PMID 15226458)

Interactions in context:
- N,N,N',N'-tetrakis(2-pyridylmethyl)ethylenediamine promotes the reaction [Linoleic Acid promotes the reaction [TNF protein results in increased activity of ANXA5 protein]] (PMID 10617950)
- N,N,N',N'-tetrakis(2-pyridylmethyl)ethylenediamine promotes the reaction [TNF protein promotes the reaction [Linoleic Acid results in increased activity of ANXA5 protein]] (PMID 10617950)
- Zinc Acetate inhibits the reaction [N,N,N',N'-tetrakis(2-pyridylmethyl)ethylenediamine promotes the reaction [Linoleic Acid promotes the reaction [TNF protein results in increased activity of ANXA5 protein]]] (PMID 10617950)
- Zinc Acetate inhibits the reaction [N,N,N',N'-tetrakis(2-pyridylmethyl)ethylenediamine promotes the reaction [TNF protein promotes the reaction [Linoleic Acid results in increased activity of ANXA5 protein]]] (PMID 10617950)
- N,N,N',N'-tetrakis(2-pyridylmethyl)ethylenediamine promotes the reaction [Linoleic Acid promotes the reaction [TNF protein results in increased activity of CASP3 protein]] (PMID 10617950)
- N,N,N',N'-tetrakis(2-pyridylmethyl)ethylenediamine promotes the reaction [Linoleic Acid results in increased activity of CASP3 protein] (PMID 10617950)
- N,N,N',N'-tetrakis(2-pyridylmethyl)ethylenediamine promotes the reaction [TNF protein promotes the reaction [Linoleic Acid results in increased activity of CASP3 protein]] (PMID 10617950)
- N,N,N',N'-tetrakis(2-pyridylmethyl)ethylenediamine promotes the reaction [TNF protein results in increased activity of CASP3 protein] (PMID 10617950)
- Zinc Acetate inhibits the reaction [N,N,N',N'-tetrakis(2-pyridylmethyl)ethylenediamine promotes the reaction [Linoleic Acid promotes the reaction [TNF protein results in increased activity of CASP3 protein]]] (PMID 10617950)
- Zinc Acetate inhibits the reaction [N,N,N',N'-tetrakis(2-pyridylmethyl)ethylenediamine promotes the reaction [Linoleic Acid results in increased activity of CASP3 protein]] (PMID 10617950)
- Zinc Acetate inhibits the reaction [N,N,N',N'-tetrakis(2-pyridylmethyl)ethylenediamine promotes the reaction [TNF protein results in increased activity of CASP3 protein]] (PMID 10617950)
- Zinc Acetate promotes the reaction [N,N,N',N'-tetrakis(2-pyridylmethyl)ethylenediamine promotes the reaction [TNF protein promotes the reaction [Linoleic Acid results in increased activity of CASP3 protein]]] (PMID 10617950)
- N,N,N',N'-tetrakis(2-pyridylmethyl)ethylenediamine promotes the reaction [TNF protein results in increased expression of IL6 mRNA] (PMID 15226458)
- [Zinc co-treated with 2,4-thiazolidinedione] inhibits the reaction [N,N,N',N'-tetrakis(2-pyridylmethyl)ethylenediamine promotes the reaction [TNF protein results in increased expression of IL6 mRNA]] (PMID 15226458)
- Zinc inhibits the reaction [N,N,N',N'-tetrakis(2-pyridylmethyl)ethylenediamine results in increased expression of IL6 protein] (PMID 14519784)
- Zinc Acetate inhibits the reaction [N,N,N',N'-tetrakis(2-pyridylmethyl)ethylenediamine results in decreased expression of PPARA mRNA] (PMID 18845708)
- N,N,N',N'-tetrakis(2-pyridylmethyl)ethylenediamine inhibits the reaction [Zinc results in increased expression of and results in increased activity of PPARG protein] (PMID 14519784)
- N,N,N',N'-tetrakis(2-pyridylmethyl)ethylenediamine inhibits the reaction [Zinc results in increased expression of PPARG mRNA] (PMID 14519784)
- caffeic acid phenethyl ester inhibits the reaction [N,N,N',N'-tetrakis(2-pyridylmethyl)ethylenediamine results in increased expression of PTGS2 protein] (PMID 18845708)
- Zinc Acetate inhibits the reaction [N,N,N',N'-tetrakis(2-pyridylmethyl)ethylenediamine results in increased expression of PTGS2 mRNA] (PMID 18845708)
- Zinc Acetate inhibits the reaction [N,N,N',N'-tetrakis(2-pyridylmethyl)ethylenediamine results in increased expression of SELE mRNA] (PMID 18845708)
- [2,4-thiazolidinedione co-treated with Zinc] inhibits the reaction [N,N,N',N'-tetrakis(2-pyridylmethyl)ethylenediamine results in increased activity of TNF protein] (PMID 15226458)
- [ciprofibrate co-treated with Zinc] inhibits the reaction [N,N,N',N'-tetrakis(2-pyridylmethyl)ethylenediamine results in increased activity of TNF protein] (PMID 15226458)
- [Fenofibrate co-treated with Zinc] inhibits the reaction [N,N,N',N'-tetrakis(2-pyridylmethyl)ethylenediamine results in increased activity of TNF protein] (PMID 15226458)
- N,N,N',N'-tetrakis(2-pyridylmethyl)ethylenediamine promotes the reaction [TNF protein results in increased expression of VCAM1 mRNA] (PMID 15226458)
- [Troglitazone co-treated with Zinc] inhibits the reaction [N,N,N',N'-tetrakis(2-pyridylmethyl)ethylenediamine results in increased activity of TNF protein] (PMID 15226458)
- [Zinc co-treated with 2,4-thiazolidinedione] inhibits the reaction [N,N,N',N'-tetrakis(2-pyridylmethyl)ethylenediamine promotes the reaction [TNF protein results in increased expression of VCAM1 mRNA]] (PMID 15226458)
